Organism: Citrobacter koseri (strain ATCC BAA-895 / CDC 4225-83 / SGSC4696)

Sub-pathway: L-histidine from 5-phospho-alpha-D-ribose 1-diphosphate
Step 4 of 9: 1-(5-phosphoribosyl)-5-[(5-phosphoribosylamino)methylideneamino] imidazole-4-carboxamide isomerase, gene hisA (CKO_00761), UniProt A8AEK0, EC 5.3.1.16
  1-(5-phospho-beta-D-ribosyl)-5-[(5-phospho-beta-D-ribosylamino)methylideneamino]imidazole-4-carboxamide = 5-[(5-phospho-1-deoxy-D-ribulos-1-ylimino)methylamino]-1-(5-phospho-beta-D-ribosyl)imidazole-4-carboxamide [RHEA:15469]
  Location: Cytoplasm
  Evidence for the pathway: by sequence model
Step 5 of 9: Imidazole glycerol phosphate synthase subunit HisF, gene hisF (CKO_00760), UniProt A8AEJ9, EC 4.3.2.10
  5-[(5-phospho-1-deoxy-D-ribulos-1-ylimino)methylamino]-1-(5-phospho-beta-D-ribosyl)imidazole-4-carboxamide + L-glutamine = D-erythro-1-(imidazol-4-yl)glycerol 3-phosphate + 5-amino-1-(5-phospho-beta-D-ribosyl)imidazole-4-carboxamide + L-glutamate + H(+) [RHEA:24793]
  Location: Cytoplasm
  Evidence for the pathway: by sequence model
Step 7 of 9: Histidinol-phosphate aminotransferase, gene hisC (CKO_00764), UniProt A8AEK3, EC 2.6.1.9
  L-histidinol phosphate + 2-oxoglutarate = 3-(imidazol-4-yl)-2-oxopropyl phosphate + L-glutamate [RHEA:23744]
  Cofactors: pyridoxal 5'-phosphate
  Evidence for the pathway: by sequence model

Pathway: L-histidine biosynthesis (amino-acid biosynthesis) in Citrobacter koseri (strain ATCC BAA-895 / CDC 4225-83 / SGSC4696).
